Protein: HMGB1 (high mobility group box 1)
Species: Homo sapiens
Database: PhosphoSitePlus regulatory sites
Protein type: DNA repair, damage; Nuclear receptor co-regulator
UniProt: P09429

Modified sites with a known effect (13):
- K3 acetylation: _____MGkGDPKKPR | function: molecular association, regulation | process: chromatin organization, altered | other binding: DNA (induced) | PMID 15005629; 18241198
- K12 acetylation: DPKKPRGkMSSYAFF | domain HMG_box_2 | function: molecular association, regulation | other binding: DNA (induced) | PMID 18241198
- K29 acetylation: TCREEHKkKHPDASV | function: intracellular localization | process: exocytosis, induced | note: promote K29-HMGB1 acetylation, translocation and extracellular release | PMID 38347600
- K30 acetylation: CREEHKKkHPDASVN | domain HMG_box_2 | function: intracellular localization | process: exocytosis, induced | note: promote K29-HMGB1 acetylation, translocation and extracellular release | PMID 38347600
- S35 phosphorylation: KKKHPDAsVNFSEFS | domain HMG_box_2 | function: intracellular localization | process: cell motility, altered | note: increases tumor cell invasiveness | PMID 19506549; 23782844
- S39 phosphorylation: PDASVNFsEFSKKCS | domain HMG_box_2 | function: intracellular localization | process: cell motility, altered | note: increases tumor cell invasiveness | PMID 19506549; 22750245; 23782844
- S42 phosphorylation: SVNFSEFsKKCSERW | domain HMG_box_2 | function: intracellular localization | process: cell motility, altered | note: increases tumor cell invasiveness | PMID 19506549; 23782844
- S46 phosphorylation: SEFSKKCsERWKTMS | domain HMG_box_2 | function: intracellular localization | note: localization into the cytosol | PMID 24863048
- T51 phosphorylation: KCSERWKtMSAKEKG | domain HMG_box_2 | function: molecular association, regulation | protein binding: RPS3 (induced) | note: inducees HMGB1 secretion | PMID 35632744
- S53 phosphorylation: SERWKTMsAKEKGKF | domain HMG_box_2 | function: intracellular localization | PMID 22750245
- K82 acetylation: MKTYIPPkGETKKKF | process: chromatin organization, altered | PMID 15005629
- K112 methylation: FCSEYRPkIKGEHPG | domain HMG_box | function: intracellular localization | note: localized to the cytoplasm | PMID 24289579
- S181 phosphorylation: GVVKAEKsKKKKEEE | function: intracellular localization | PMID 22750245
